Reaction: L-leucine (MNXM1106761) + L-cysteine (MNXM738068) = Leu-Cys (MNXM1106981) + H2O (WATER)
Mass and charge balanced.
Compounds:
- L-leucine (MNXM1106761; chebi:57427), C6H13NO2, charge 0, SMILES CC(C)C[C@H]([NH3+])C(=O)[O-]
- L-cysteine (MNXM738068; chebi:35235), C3H7NO2S, charge 0, SMILES [NH3+][C@@H](CS)C(=O)[O-]
- Leu-Cys (MNXM1106981; chebi:73582), C9H18N2O3S, charge 0, SMILES CC(C)C[C@H](N)C(=O)N[C@@H](CS)C(=O)O
- H2O (WATER; mnx:WATER), H2O, charge 0, SMILES [H]O[H]

The same reaction in each source database:
- SABIO-RK: H2O + Leu-Cys = L-Leucine + L-Cysteine

Names: leucyl aminopeptidase
EC numbers: 3.4.11.1 (leucyl aminopeptidase)
Source identifiers: SABIO-RK 15396
MetaNetX MNXR194846
